Non-covalent assembly-enabled selectivity in aqueous microdroplets
PMC12969873
